AT3G15870, putative lipid desaturase ADS3.2 (Arabidopsis thaliana)
============================================================

Lipid-related gene in the LIPID MAPS Proteome Database (LMP010991). Gene ID 820830. UniProt Q9LVZ3.

Alternate names: putative lipid desaturase ADS3.2
EC Number: 1.14.19.-
Cofactor: Name=Fe cation; Xref=ChEBI:CHEBI:24875; Evidence={ECO:0000250};
Pathway: Lipid metabolism; polyunsaturated fatty acid biosynthesis.
Similarity: Belongs to the fatty acid desaturase family. {ECO:0000305}.
Subcellular Location: Plastid, chloroplast membrane {ECO:0000305}; Multi-pass membrane protein {ECO:0000305}.
KEGG pathways: Biosynthesis of unsaturated fatty acids; Fatty acid metabolism
BioCyc pathways: glycolipid desaturation
GO function: oxidoreductase activity, acting on paired donors, with oxidation of a pair of donors resulting in the reduction of molecular oxygen to two molecules of water (IEA)
GO process: unsaturated fatty acid biosynthetic process (IEA)
GO component: chloroplast (IEA); integral component of membrane (IEA)
Domains: Fatty acid desaturase, type 1; Fatty acid desaturase, type 1, core